Desflurane
Rattus norvegicus, Comparative Toxicogenomics Database, MeSH D000077335

Effects on cell and tissue processes:
- Desflurane inhibits the reaction [Glucose deficiency results in increased cell death], in Brain, Neurons, Cells, Cultured (PMID 12826966)
- Desflurane inhibits the reaction [Oxygen deficiency results in increased cell death], in Brain, Neurons, Cells, Cultured (PMID 12826966)
- Desflurane results in decreased cell population proliferation, in Dentate Gyrus (PMID 27562558)
- Desflurane results in decreased neuron development, in Dentate Gyrus (PMID 27562558)
